TP53BP1: pathway-derived functional interactions
Reactome functional interaction network. Organism: Homo sapiens.

- TP53BP1 acts on [activation, same complex, shared input] DCLRE1C.
- TP53BP1 acts on [activation] SMC1A, SMC3, TRIM28.
- TP53BP1 acts on [catalysis, shared input] SUMO2, UBE2I.
- TP53BP1 acts on and is acted on by [activation, catalysis, same complex, shared input] CHEK2.
- TP53BP1 is acted on by [catalysis, same complex, shared input] PIAS4.
- TP53BP1 is acted on by [catalysis] PPP5C, RNF4.
- TP53BP1 is acted on by [expression control] PBX3.
- TP53BP1 is functionally linked, without direction, to [same complex, shared input] ABRAXAS1, ATM, BABAM1, BABAM2, BARD1, BRCA1, BRCC3, H2AX, H3-4, H4C1, HERC2, KAT5, MDC1, MRE11, NBN, NSD2, PAXIP1, RAD50, RIF1, RNF168, RNF8, UBE2N, UBE2V2, UIMC1.
- TP53BP1 is functionally linked, without direction, to [shared input] CTBP1, RBBP8, RPS27A, SUMO1, UBA52, UBB, UBC, XRCC5, XRCC6.